MNXR160282: Phosphatidate phosphatase (18:1(9Z)/22:6(4Z,7Z,10Z,13Z,16Z,19Z))

Reaction: 1,2-Diacyl-sn-glycerol(18:1(9Z)/22:6(4Z,7Z,10Z,13Z,16Z,19Z)) + phosphate = 1-9-octadecenoyl-2-4,7,10,13,16,19-docosahexaenoyl-sn-glycerol-3-phosphate + H2O
Not balanced or not checked.
Compounds:
- 1,2-Diacyl-sn-glycerol(18:1(9Z)/22:6(4Z,7Z,10Z,13Z,16Z,19Z)) (MNXM1091550; biggM:12dgr1819Z226n3)
- phosphate (MNXM9; chebi:43474), HO4P, charge -2, SMILES [H]OP(=O)([O-])[O-]
- 1-9-octadecenoyl-2-4,7,10,13,16,19-docosahexaenoyl-sn-glycerol-3-phosphate (MNXM1093560; biggM:pa1819Z226n3)
- H2O (WATER; mnx:WATER), H2O, charge 0, SMILES [H]O[H]

The same reaction in each source database:
- BiGG PAPA_OLE_DHA_c (Phosphatidate phosphatase (18:1(9Z)/22:6(4Z,7Z,10Z,13Z,16Z,19Z))): Phosphate + 1,2-Diacyl-sn-glycerol(18:1(9Z)/22:6(4Z,7Z,10Z,13Z,16Z,19Z)) = H2O H2O + 1-9-octadecenoyl-2-4,7,10,13,16,19-docosahexaenoyl-sn-glycerol-3-phosphate
